Lipopolysaccharide biosynthesis in Aromatoleum aromaticum (strain DSM 19018 / LMG 30748 / EbN1) (Azoarcus sp. (strain EbN1))

Class: Bacterial outer membrane biogenesis

Member: 2-dehydro-3-deoxyphosphooctonate aldolase, gene kdsA (AZOSEA35190), UniProt Q5NZ70, EC 2.5.1.55
  D-arabinose 5-phosphate + phosphoenolpyruvate + H2O = 3-deoxy-alpha-D-manno-2-octulosonate-8-phosphate + phosphate [RHEA:14053]
  Location: Cytoplasm
  Evidence for the pathway: by sequence model
Member: 3-deoxy-manno-octulosonate cytidylyltransferase, gene kdsB (AZOSEA28820), UniProt Q5P107, EC 2.7.7.38
  3-deoxy-alpha-D-manno-oct-2-ulosonate + CTP = CMP-3-deoxy-beta-D-manno-octulosonate + diphosphate [RHEA:23448]
  Location: Cytoplasm
  Function: Activates KDO (a required 8-carbon sugar) for incorporation into bacterial lipopolysaccharide in Gram-negative bacteria.
  Evidence for the pathway: by sequence model
